Pathway: AMP biosynthesis via de novo pathway
Organism: Mus musculus (Mouse)

Class: Purine metabolism

Sub-pathway: AMP from IMP
Step 1 of 2: Adenylosuccinate synthetase isozyme 1, gene Adss1, UniProt P28650, EC 6.3.4.4
  IMP + L-aspartate + GTP = N(6)-(1,2-dicarboxyethyl)-AMP + GDP + phosphate + 2 H(+) [RHEA:15753]
  Cofactors: Mg(2+)
  Regulation: Weakly inhibited by AMP non-competitively to all substrates. Inhibited by IMP non-competitively with respect to GTP. Inhibited by fructose 1,6-bisphosphate competitively with respect to IMP.
  Location: Cytoplasm. Membrane; Peripheral membrane protein
  Function: Component of the purine nucleotide cycle (PNC), which interconverts IMP and AMP to regulate the nucleotide levels in various tissues, and which contributes to glycolysis and ammoniagenesis. Catalyzes the first committed step in the biosynthesis of AMP from IMP.
  Evidence for the pathway: by sequence model
Step 1 of 2: Adenylosuccinate synthetase isozyme 2, gene Adss2, UniProt P46664, EC 6.3.4.4
  IMP + L-aspartate + GTP = N(6)-(1,2-dicarboxyethyl)-AMP + GDP + phosphate + 2 H(+) [RHEA:15753] PMID:12482871
  Cofactors: Mg(2+)
  Regulation: Inhibited competitively by AMP and IMP and non-competitively by fructose 1,6-bisphosphate.
  Location: Cytoplasm. Mitochondrion
  Function: Plays an important role in the de novo pathway and in the salvage pathway of purine nucleotide biosynthesis. Catalyzes the first committed step in the biosynthesis of AMP from IMP.
  Evidence for the pathway: by sequence model
Step 2 of 2: Adenylosuccinate lyase, gene Adsl, UniProt P54822, EC 4.3.2.2
  N(6)-(1,2-dicarboxyethyl)-AMP = fumarate + AMP [RHEA:16853]
  (2S)-2-[5-amino-1-(5-phospho-beta-D-ribosyl)imidazole-4-carboxamido]succinate = 5-amino-1-(5-phospho-beta-D-ribosyl)imidazole-4-carboxamide + fumarate [RHEA:23920]
  Function: Catalyzes two non-sequential steps in de novo AMP synthesis: converts (S)-2-(5-amino-1-(5-phospho-D-ribosyl)imidazole-4-carboxamido)succinate (SAICAR) to fumarate plus 5-amino-1-(5-phospho-D-ribosyl)imidazole-4-carboxamide, and thereby also contributes to de novo IMP synthesis, and converts succinyladenosine monophosphate (SAMP) to AMP and fumarate.
